Compound: Bromobenzene-2,3-dihydrodiol
KEGG compound C14842
Also called: 3-Bromo-3,5-cyclohexadiene-1,2-diol

Properties
* Formula: C6H7BrO2
* Exact mass: 189.9629
* Mol weight: 191.02

Reactions
* Bromobenzene-2,3-oxide + H2O <=> Bromobenzene-2,3-dihydrodiol (R07072, EC 3.3.2.9)

Pathways
* Metabolism of xenobiotics by cytochrome P450 (map00980)

Cross-references
* CAS: 82683-92-9
* PubChem: 17395840
* NIKKAJI: J2.790.486F
